Compound: Isocitrate
KEGG compound C00311
Also called: Isocitric acid; 1-Hydroxytricarballylic acid; 1-Hydroxypropane-1,2,3-tricarboxylic acid

Properties
- Formula: C6H8O7
- Exact mass: 192.0270
- Mol weight: 192.12

Reactions
- Isocitrate + NADP+ <=> 2-Oxoglutarate + CO2 + NADPH + H+ (R00267, EC 1.1.1.42)
- Isocitrate <=> Succinate + Glyoxylate (R00479, EC 4.1.3.1)
- Isocitrate + NAD+ <=> 2-Oxoglutarate + CO2 + NADH + H+ (R00709, EC 1.1.1.286, 1.1.1.41)
- Citrate <=> Isocitrate (R01324, EC 4.2.1.3)
- Isocitrate + NADP+ <=> Oxalosuccinate + NADPH + H+ (R01899, EC 1.1.1.42)
- Isocitrate <=> cis-Aconitate + H2O (R01900, EC 4.2.1.3)
- Caffeoyl-CoA + Isocitrate <=> CoA + 2-Caffeoylisocitrate (R01946, EC 2.3.1.126)

Pathways
- Citrate cycle (TCA cycle) (map00020)
- Glyoxylate and dicarboxylate metabolism (map00630)
- Carbon fixation pathways in prokaryotes (map00720)
- Biosynthesis of plant secondary metabolites (map01060)
- Biosynthesis of phenylpropanoids (map01061)
- Biosynthesis of terpenoids and steroids (map01062)
- Biosynthesis of alkaloids derived from shikimate pathway (map01063)
- Biosynthesis of alkaloids derived from ornithine, lysine and nicotinic acid (map01064)
- Biosynthesis of alkaloids derived from histidine and purine (map01065)
- Biosynthesis of alkaloids derived from terpenoid and polyketide (map01066)
- Biosynthesis of plant hormones (map01070)
- Metabolic pathways (map01100)
- Biosynthesis of secondary metabolites (map01110)
- Microbial metabolism in diverse environments (map01120)
- Carbon metabolism (map01200)
- 2-Oxocarboxylic acid metabolism (map01210)
- Biosynthesis of amino acids (map01230)
- Biosynthesis of cofactors (map01240)
- Glucagon signaling pathway (map04922)
- Central carbon metabolism in cancer (map05230)

Modules
- Citrate cycle (TCA cycle, Krebs cycle) (M00009)
- Citrate cycle, first carbon oxidation, oxaloacetate => 2-oxoglutarate (M00010)
- Glyoxylate cycle (M00012)
- Reductive citrate cycle (Arnon-Buchanan cycle) (M00173)
- Methylaspartate cycle (M00740)

Classification
- Compounds with biological roles > Organic acids > Carboxylic acids > Tricarboxylic acids

Cross-references
- CAS: 320-77-4
- PubChem: 3605
- ChEBI: 16087 30887
- J-GLOBAL: J95.796H
